Pathway: fatty acid reduction for biolumincescence
Organism: Vibrio campbellii (strain ATCC BAA-1116)

Class: Lipid metabolism

Member: Acyl transferase, gene luxD (VIBHAR_06243), UniProt A7N6K1, EC 2.3.1.-
  Function: Acyl transferase is part of the fatty acid reductase system required for aldehyde biosynthesis; it produces fatty acids for the luminescent reaction.
  Evidence for the pathway: by sequence model
